Class: G protein-coupled receptor

Members:
GPR21: GPR21 (G protein-coupled receptor 21)
GPR27: GPR27 (G protein-coupled receptor 27)
GPR52: GPR52 (G protein-coupled receptor 52)
GPR85: GPR85 (G protein-coupled receptor 85)
GPR88: GPR88 (G protein-coupled receptor 88)

Target family: Class A Orphans with only surrogate ligands